Ligand: Slitrk4
Organism: Mus musculus
Protein name: SLIT and NTRK-like protein 4

Receptors in cell-cell communication lists:
- Ptprs (Receptor-type tyrosine-protein phosphatase S): listed by CellChatDB v2, OmniPath ligrecextra; SLITRK signalling; secreted signaling; PMID 30648269, 30822649